ER stress
Type: stimulus
Organism: Homo sapiens
Identifier: SIGNOR-ST9

Targets:
ER stress (stimulus) up-regulates ATF4 (indirect). PMID 23205607
ER stress (stimulus) up-regulates BBC3 (indirect). PMID 22492984
ER stress (stimulus) up-regulates BCL2L11 (indirect). PMID 22492984
ER stress (stimulus) up-regulates BID (indirect). PMID 22492984
ER stress (stimulus) up-regulates ERN1 (indirect). PMID 18065414
ER stress (stimulus) up-regulates PRNP (indirect). PMID 21478263
ER stress (stimulus) up-regulates QRICH1 (indirect). PMID 33384352